microRNA: hsa-miR-33b-3p
Species: Homo sapiens
Database: miRTarBase
Content: experimentally tested microRNA to target interactions; genes are those of the organism named

Repressed targets with strong evidence (4):
- DANCR (differentiation antagonizing non-protein coding RNA): Luciferase reporter assay, qRT-PCR, Western blotting (site ccccgcTAAC); PMID 31515968
- HMGA2 (high mobility group AT-hook 2): Flow, Luciferase reporter assay, qRT-PCR, Western blot; PMID 25919570
- SALL4 (spalt like transcription factor 4): Flow, Luciferase reporter assay, qRT-PCR, Western blot; PMID 25919570
- TWIST1 (twist family bHLH transcription factor 1): Flow, Luciferase reporter assay, qRT-PCR, Western blot; PMID 25919570

Weak evidence from HITS-CLIP, PMID 19536157 (2):
AGPAT4, YTHDC1

Weak evidence from HITS-CLIP, PMID 23313552 (3):
- STX16 (syntaxin 16)
- DHODH (dihydroorotate dehydrogenase (quinone))
- EEIG2 (EEIG family member 2)

Weak evidence from HITS-CLIP, PMID 23824327 (6):
- GALNT2 (polypeptide N-acetylgalactosaminyltransferase 2)
- HSPA12B (heat shock protein family A (Hsp70) member 12B)
- OMA1 (OMA1 zinc metallopeptidase)
- SPN (sialophorin)
- UEVLD (UEV and lactate/malate dehyrogenase domains)
- ZC3H12B (zinc finger CCCH-type containing 12B)

Weak evidence from HITS-CLIP, PMID 24906430 (1):
- PIWIL2 (piwi like RNA-mediated gene silencing 2)

Weak evidence from HITS-CLIP, PMID 28735896 (1):
APLN

Weak evidence from PAR-CLIP, HITS-CLIP, PMID 21572407 (1):
OIP5

Weak evidence from PAR-CLIP, PMID 20371350 (3):
F2R NSA2 POU2F1

Weak evidence from PAR-CLIP, PMID 21572407 (3):
- RORA (RAR related orphan receptor A)
- SYNM (synemin)
- BARHL2 (BarH like homeobox 2)

Weak evidence from PAR-CLIP, PMID 22012620 (6):
- AREL1 (apoptosis resistant E3 ubiquitin protein ligase 1)
- SMC1A (structural maintenance of chromosomes 1A)
- PRKAR1A (protein kinase cAMP-dependent type I regulatory subunit alpha)
- CLOCK (clock circadian regulator)
- MYO3A (myosin IIIA)
- SAR1B (secretion associated Ras related GTPase 1B)

Weak evidence from PAR-CLIP, PMID 22100165 (6):
- EVX2 (even-skipped homeobox 2)
- COX15 (cytochrome c oxidase assembly factor COX15)
- FLT1 (fms related receptor tyrosine kinase 1)
- CHML (CHM like Rab escort protein)
- ZNF75A (zinc finger protein 75A)
- LMBRD2 (LMBR1 domain containing 2)

Weak evidence from PAR-CLIP, PMID 22291592 (1):
- SLC12A7 (solute carrier family 12 member 7)

Weak evidence from PAR-CLIP, PMID 23446348 (2):
AFF1 MKI67

Weak evidence from PAR-CLIP, PMID 23592263 (3):
WAC, CDKN1B, THY1

Weak evidence from PAR-CLIP, PMID 24398324 (2):
GIGYF1, TLK1

Weak evidence from PAR-CLIP, PMID 26701625 (5):
- ADD1 (adducin 1)
- APLP2 (amyloid beta precursor like protein 2)
- GLIS2 (GLIS family zinc finger 2)
- PIGO (phosphatidylinositol glycan anchor biosynthesis class O)
- ZNF726 (zinc finger protein 726)

Weak evidence from PAR-CLIP, PMID 27292025 (5):
- ADAM22 (ADAM metallopeptidase domain 22)
- ESCO2 (establishment of sister chromatid cohesion N-acetyltransferase 2)
- F2RL2 (coagulation factor II thrombin receptor like 2)
- PCF11 (PCF11 cleavage and polyadenylation factor subunit)
- TMEM169 (transmembrane protein 169)

Weak evidence from qRT-PCR, PMID 27301461 (1):
ABCA1
